Ortholog: microRNA 224
KEGG ortholog K17042
Symbol: MIR224

[Pathways]
  MicroRNAs in cancer (map05206)

[Functional classification]
  KEGG Orthology (KO) > Brite Hierarchies > RNA family > Non-coding RNAs
  Non-coding RNAs > Small non-coding RNA > Micro RNA

[Genes in model organisms]
  Homo sapiens (human): MIR224
  Mus musculus (house mouse): Mir224
  Rattus norvegicus (rat): Mir224

[References]
  Zhang Y et al. Involvement of microRNA-224 in cell proliferation, migration, invasion, and anti-apoptosis in hepatocellular carcinoma. J Gastroenterol Hepatol 28:565-75 (2013) doi:10.1111/j.1440-1746.2012.07271.x
